Reaction: 3-methyl-2-butenal (MNXM1359) + H2O2 (MNXM732620) + L-cysteine (MNXM738068) = O2 (MNXM735438) + S-prenyl-L-cysteine (MNXM740167) + H2O (WATER)
Mass and charge balanced.
Compounds:
- 3-methyl-2-butenal (MNXM1359; chebi:15825), C5H8O, charge 0, SMILES CC(C)=CC=O
- H2O2 (MNXM732620; chebi:16240), H2O2, charge 0, SMILES [H]OO[H]
- L-cysteine (MNXM738068; chebi:35235), C3H7NO2S, charge 0, SMILES [NH3+][C@@H](CS)C(=O)[O-]
- O2 (MNXM735438; chebi:15379), O2, charge 0, SMILES O=O
- S-prenyl-L-cysteine (MNXM740167; chebi:47914), C8H15NO2S, charge 0, SMILES CC(C)=CCSC[C@H](N)C(=O)O
- H2O (WATER; mnx:WATER), H2O, charge 0, SMILES [H]O[H]

The same reaction in each source database:
- ModelSEED: H2O + O2 + Prenyl-L-cysteine = H2O2 + L-Cysteine + Prenal
- ModelSEED: H2O + O2 + Prenyl-L-cysteine = H2O2 + L-Cysteine + 3-Methylbut-2-enal

Names: S-prenyl-L-cysteine:oxygen oxidoreductase; R07360; prenylcysteine lyase; prenylcysteine oxidase; 1.8.3.5-RXN; R_S_prenyl_L_cysteine_oxygen_oxidoreductase; reac_32; R_R07360_p
EC numbers: 1.8.3.5 (prenylcysteine oxidase)
Source identifiers: ModelSEED rxn05089, ModelSEED rxn30569, ModelSEED rxn31518
MetaNetX MNXR115002
